Pathway figure: The Hedgehog Pathway in Chemoresistance of Gastrointestinal Cancers
Paper: The Role of the Hedgehog Pathway in Chemoresistance of Gastrointestinal Cancers. Yabing Liang, et al. Cells. 2021 Aug;10(8):2030. PMC8391142, F1
Candidate Homo sapiens genes, from OCR of the figure and alias matching: SKI, NOTCH1, CCN1, CD44, CD24, NANOG, SOX9, SOX2, ABCC1, ABCG2, SMO
Candidate Mus musculus genes, from OCR of the figure and alias matching: Ski, Notch1, Ccn1, Cd44, Nanog, Sox9, Myc, Sox2, Abcc1, Abcg2, Shh, Smo

Caption: The HH pathway in gastrointestinal CSCs. The role of the hedgehog pathway in drug resistance of gastrointestinal CSCs and inhibitors for hedgehog signaling is summarized. In gastrointestinal CSCs, CCN1, Notch1, Ski, Vasohibin2, and chemotherapy can activate the HH pathway to increase stemness through upregulating CD44, CD24, CD133, SOX2, SOX9, OCT-4, Nanog, and c-myc, to increase drug resistance by elevating the expression of the drug efflux protein ABCC1 and ABCG2, and to adapt to hypoxia via high expression of HIF1α. The HH inhibitors (5E1, vismodegib, cyclopamine, IPI926, GANT61, GLI siRNA, and lncRNA cCSC1) can attenuate these processes. Hedgehog (HH); cancer stem cells (CSCs); cellular communication network factor 1 (CCN1); ATP-binding cassette subfamily C member 1 (ABCC1); ATP-binding cassette subfamily G member 2 (ABCG2); hypoxia inducible factor 1α (HIF1α).
